Type: chemical
Organism: Homo sapiens

Targets:
- [this chemical] up-regulates the activity of OPRD1 by chemical activation. PMID 9686407
- [this chemical] up-regulates the activity of OPRK1 by chemical activation. PMID 9686407
- [this chemical] up-regulates the activity of OPRM1 by chemical activation. PMID 9686407

Regulator: Dihydromorphine
Identifier: CHEBI:4575